Oleanolic aldehyde + Oxygen + [Reduced NADPH---hemoprotein reductase] <=> Oleanolic acid + [Oxidized NADPH---hemoprotein reductase] + H2O
KEGG reaction R10923

Equation:
Oleanolic aldehyde + Oxygen + [Reduced NADPH---hemoprotein reductase] <=> Oleanolic acid + [Oxidized NADPH---hemoprotein reductase] + H2O

Compounds:
  H2O (C00001, H2O)
  Oxygen (C00007, O2)
  [Reduced NADPH---hemoprotein reductase] (C03024)
  [Oxidized NADPH---hemoprotein reductase] (C03161)
  Oleanolic acid (C17148, C30H48O3)
  Oleanolic aldehyde (C20946, C30H48O2)

Enzymes:
  beta-amyrin 28-monooxygenase (EC 1.14.14.126)
  Transferred to (EC 1.14.13.201)

Comment:
  last step of three-step reaction (see
  R10924, R10921+R10922+R10923
  )
